Organism: Burkholderia phymatum STM815
Source: RegPrecise 3
Regulator type: Transcription factor
Size: 8 genes in 4 operons
Method: comparative genomics reconstruction; positions are relative to the first gene's start codon

Regulated operons:
- COG1917-COG2128. Site: TCTTGGTACA-(14)-TCCTGGTGCT at -90 (score 10.3). Genes: COG1917 (Bphy_6988): Uncharacterized conserved protein, contains double-stranded beta-helix domain; COG2128 (Bphy_6989): Uncharacterized conserved protein.
- PF01966-COG1028. Site: CGATAGTACA-(14)-TCTTGGGTCT at -175 (score 6.9). Genes: PF01966 (Bphy_3551): Metal-dependent phosphohydrolase, HD subdomain; COG1028 (Bphy_3550): Dehydrogenases with different specificities (related to short-chain alcohol dehydrogenases).
- PF01966-COG1028. Sites: CGATAGTACA-(14)-TCTTGGGCCT at -176 (score 6.7); CCCAGGTGCA-(14)-TTCCGGCGCG at -114 (score 5.8). Genes: PF01966 (Bphy_6986): Metal-dependent phosphohydrolase, HD subdomain; COG1028 (Bphy_6985): Dehydrogenases with different specificities (related to short-chain alcohol dehydrogenases).
- COG1917-COG2128. Site: TCTTGGTACA-(14)-TCCTGGTGCT at -89 (score 10.3). Genes: COG1917 (Bphy_3553): Uncharacterized conserved protein, contains double-stranded beta-helix domain; COG2128 (Bphy_3554): Uncharacterized conserved protein.

Regulon: Bamb_6386 regulon
Regulator family: GntR/MocR
Regulator locus tag: Bphy_6987, Bphy_3552
Regulog: Bamb_6386 - Burkholderia
